A KEGG ortholog group

Reactions catalysed
  5-Methyltetrahydrofolate + Co(I) corrinoid protein + H+ <=> Methyl-Co(III) corrinoid protein + Tetrahydrofolate (R02289)

Pathways
  One carbon pool by folate (map00670)
  Carbon fixation pathways in prokaryotes (map00720)

Functional classification
  Enzymes > 2. Transferases > 2.1  Transferring one-carbon groups > 2.1.1  Methyltransferases > 2.1.1.389  this ortholog

This ortholog is [methyl-Co(III) quaternary-amine-specific corrinoid protein]---tetrahydrofolate methyltransferase.
KEGG ortholog K26930
Symbol: mtqA
EC: 2.1.1.389

Cross-references
  COG: COG1410

References
  Picking JW et al. MtpB, a member of the MttB superfamily from the human intestinal acetogen Eubacterium limosum, catalyzes proline betaine demethylation. J Biol Chem 294:13697-13707 (2019) doi:10.1074/jbc.RA119.009886
